Murein Recycling in Escherichia coli APEC O1
Subsystem of iAPECO1_1312, a genome-scale metabolic model of Escherichia coli APEC O1. It holds 37 reactions and 28 genes.

1. Murein L,D-endopeptidase (murein3px3p) (periplasm)
   H2O + Two disacharide linked murein units, tripeptide crosslinked tripeptide (A2pm->A2pm) (middle of chain) -> Two linked disacharide tripeptide murein units (uncrosslinked, middle of chain)  (periplasm)

2. Murein lytic transglycosylase (murein3p3p) (periplasm)
   Two linked disacharide tripeptide murein units (uncrosslinked, middle of chain) -> 2 N-Acetyl-D-glucosamine(anhydrous)N-Acetylmuramyl-tripeptide  (periplasm)
   Genes: emtA [APECO1_RS06300] or APECO1_RS16785 or APECO1_RS14460 or APECO1_RS25615 or APECO1_RS15945 or APECO1_RS15380

3. N-Acetyl-D-glucosamine(anhydrous)N-Acetylmuramyl-tripeptide amidase (periplasm)
   N-Acetyl-D-glucosamine(anhydrous)N-Acetylmuramyl-tripeptide + H2O -> L-alanine-D-glutamate-meso-2,6-diaminoheptanedioate + N-Acetyl-D-glucosamine(anhydrous)N-Acetylmuramic acid  (periplasm)
   Genes: APECO1_RS13685 or amiC [APECO1_RS16120] or APECO1_RS24250

4. Tripeptide (LalaDgluMdap) transport via ABC system (periplasm)
   L-alanine-D-glutamate-meso-2,6-diaminoheptanedioate [periplasm] + ATP [cytosol] + H2O [cytosol] -> L-alanine-D-glutamate-meso-2,6-diaminoheptanedioate [cytosol] + ADP [cytosol] + H+ [cytosol] + Phosphate [cytosol]
   Genes: APECO1_RS07360 and oppB [APECO1_RS06585] and APECO1_RS06590 and APECO1_RS06595 and APECO1_RS06600

5. L-alanyl-gamma-D-glutamyl-meso-diaminopimelate hydrolase
   L-alanine-D-glutamate-meso-2,6-diaminoheptanedioate + H2O -> Meso-2,6-Diaminoheptanedioate + L-alanine-D-glutamate  (cytosol)
   Genes: APECO1_RS07335

6. L-alanyl-gamma-glutamate epimerase, EC 5.1.1.20
   L-alanine-D-glutamate <-> L-alanine-L-glutamate  (cytosol)
   Genes: APECO1_RS07330

7. L-alanyl-gamma-L-glutamate peptidase, EC 3.4.13.18
   L-alanine-L-glutamate + H2O -> L-Alanine + L-Glutamate  (cytosol)
   Genes: APECO1_RS01350

8. UDP-N-acetylmuramate:L-alanyl-gamma-D-glutamyl-meso-diaminopimelate ligase
   L-alanine-D-glutamate-meso-2,6-diaminoheptanedioate + ATP + UDP-N-acetylmuramate -> ADP + H+ + Phosphate + UDP-N-acetylmuramoyl-L-alanyl-D-gamma-glutamyl-meso-2,6-diaminopimelate  (cytosol)
   Genes: APECO1_RS24590

9. GlcNAc-anhMurNAc transport in via proton symport (periplasm)
   N-Acetyl-D-glucosamine(anhydrous)N-Acetylmuramic acid [periplasm] + H+ [periplasm] -> N-Acetyl-D-glucosamine(anhydrous)N-Acetylmuramic acid [cytosol] + H+ [cytosol]
   Genes: APECO1_RS02200

10. N-Acetyl-D-glucosamine(anhydrous)N-Acetylmuramyl beta -1,4-N-acetylglucosaminidase
   N-Acetyl-D-glucosamine(anhydrous)N-Acetylmuramic acid + H2O -> N-Acetyl-D-glucosamine + 1,6-anhydrous-N-Acetylmuramate  (cytosol)
   Genes: APECO1_RS05585

11. N-acetylglucosamine kinase, EC 2.7.1.59
   N-Acetyl-D-glucosamine + ATP -> N-Acetyl-D-glucosamine 6-phosphate + ADP + H+  (cytosol)
   Genes: APECO1_RS05645

12. 1,6-anhydrous-N-Acetylmuramate kinase
   1,6-anhydrous-N-Acetylmuramate + ATP + H2O -> N-acetylmuramate 6-phosphate + ADP + H+  (cytosol)
   Genes: APECO1_RS08805

13. GlcNAc-anhMurNAc tripeptide transport in via proton symport (periplasm)
   N-Acetyl-D-glucosamine(anhydrous)N-Acetylmuramyl-tripeptide [periplasm] + H+ [periplasm] -> N-Acetyl-D-glucosamine(anhydrous)N-Acetylmuramyl-tripeptide [cytosol] + H+ [cytosol]
   Genes: APECO1_RS02200

14. N-Acetyl-D-glucosamine(anhydrous)N-Acetylmuramyl-tripeptide amidase
   N-Acetyl-D-glucosamine(anhydrous)N-Acetylmuramyl-tripeptide + H2O -> L-alanine-D-glutamate-meso-2,6-diaminoheptanedioate + N-Acetyl-D-glucosamine(anhydrous)N-Acetylmuramic acid  (cytosol)
   Genes: APECO1_RS00585

15. N-Acetyl-D-glucosamine(anhydrous)N-Acetylmuramyl-tripeptide beta -1,4-N-acetylglucosaminidase
   N-Acetyl-D-glucosamine(anhydrous)N-Acetylmuramyl-tripeptide + H2O -> N-Acetyl-D-glucosamine + 1,6-anhydrous-N-Acetylmuramyl-tripeptide  (cytosol)
   Genes: APECO1_RS05585

16. Anhydrous-N-Acetylmuramyl-tripeptide amidase
   1,6-anhydrous-N-Acetylmuramyl-tripeptide + H2O -> L-alanine-D-glutamate-meso-2,6-diaminoheptanedioate + 1,6-anhydrous-N-Acetylmuramate  (cytosol)
   Genes: APECO1_RS00585

17. Murein L,D-endopeptidase (murein5px3p) (periplasm)
   H2O + Two disacharide linked murein units, pentapeptide corsslinked tripeptide (A2pm->A2pm) (middle of chain) -> Two linked disacharide pentapeptide and tripeptide murein units (uncrosslinked, middle of chain)  (periplasm)

18. Murein D,D-endopeptidase (murein4px4px4p) (periplasm)
   H2O + Three disacharide linked murein units (tetrapeptide crosslinked tetrapeptide (A2pm->D-ala) & tetrapeptide corsslinked tetrapeptide (A2pm->D-ala)) (middle of chain) -> Three disacharide linked murein units (tetrapeptide crosslinked tetrapeptide (A2pm->D-ala), one uncrosslinked tetrapaptide) (middle of chain)  (periplasm)
   Genes: APECO1_RS18360 or APECO1_RS12925 or APECO1_RS11940

19. Murein lytic transglycosylase (murein4px4p4p) (periplasm)
   Three disacharide linked murein units (tetrapeptide crosslinked tetrapeptide (A2pm->D-ala), one uncrosslinked tetrapaptide) (middle of chain) -> N-Acetyl-D-glucosamine(anhydrous)N-Acetylmuramyl-tetrapeptide + Two disacharide linked murein units, tetrapeptide corsslinked tetrapeptide (A2pm->D-ala) (middle of chain)  (periplasm)
   Genes: APECO1_RS15380 or emtA [APECO1_RS06300] or APECO1_RS16785 or APECO1_RS14460 or APECO1_RS25615 or APECO1_RS15945

20. N-Acetyl-D-glucosamine(anhydrous)N-Acetylmuramyl-tetrapeptide L,D-carboxypeptidase (periplasmic)
   N-Acetyl-D-glucosamine(anhydrous)N-Acetylmuramyl-tetrapeptide + H2O -> D-Alanine + N-Acetyl-D-glucosamine(anhydrous)N-Acetylmuramyl-tripeptide  (periplasm)

21. N-Acetyl-D-glucosamine(anhydrous)N-Acetylmuramyl-tetrapeptide amidase (periplasm)
   N-Acetyl-D-glucosamine(anhydrous)N-Acetylmuramyl-tetrapeptide + H2O -> L-alanine-D-glutamate-meso-2,6-diaminoheptanedioate-D-alanine + N-Acetyl-D-glucosamine(anhydrous)N-Acetylmuramic acid  (periplasm)
   Genes: APECO1_RS13685 or amiC [APECO1_RS16120] or APECO1_RS24250

22. Tetrapeptide L,D-carboxypeptidase (periplasm)
   L-alanine-D-glutamate-meso-2,6-diaminoheptanedioate-D-alanine + H2O -> L-alanine-D-glutamate-meso-2,6-diaminoheptanedioate + D-Alanine  (periplasm)

23. Tetrapeptide (LalaDgluMdapDala) transport via ABC system (periplasm)
   L-alanine-D-glutamate-meso-2,6-diaminoheptanedioate-D-alanine [periplasm] + ATP [cytosol] + H2O [cytosol] -> L-alanine-D-glutamate-meso-2,6-diaminoheptanedioate-D-alanine [cytosol] + ADP [cytosol] + H+ [cytosol] + Phosphate [cytosol]
   Genes: APECO1_RS06580 and oppB [APECO1_RS06585] and APECO1_RS06590 and APECO1_RS06595 and APECO1_RS06600

24. Tetrapeptide L,D-carboxypeptidase
   L-alanine-D-glutamate-meso-2,6-diaminoheptanedioate-D-alanine + H2O -> L-alanine-D-glutamate-meso-2,6-diaminoheptanedioate + D-Alanine  (cytosol)
   Genes: APECO1_RS06295

25. UDP-N-acetylmuramate:L-alanyl-gamma-D-glutamyl-meso-diaminopimelate-D-alanine ligase
   L-alanine-D-glutamate-meso-2,6-diaminoheptanedioate-D-alanine + ATP + UDP-N-acetylmuramate -> ADP + H+ + Phosphate + UDP-N-acetylmuramoyl-L-alanyl-D-gamma-glutamyl-meso-2,6-diaminopimelate-D-alanine  (cytosol)
   Genes: APECO1_RS24590

26. UDP-N-acetylmuramoyl-L-alanyl-D-gamma-glutamyl-meso-2,6-diaminopimelate-D-alanine L,D-carboxypeptidase
   H2O + UDP-N-acetylmuramoyl-L-alanyl-D-gamma-glutamyl-meso-2,6-diaminopimelate-D-alanine -> D-Alanine + UDP-N-acetylmuramoyl-L-alanyl-D-gamma-glutamyl-meso-2,6-diaminopimelate  (cytosol)
   Genes: APECO1_RS06295

27. GlcNAc-anhMurNAc tetrapeptide transport in via proton symport (periplasm)
   N-Acetyl-D-glucosamine(anhydrous)N-Acetylmuramyl-tetrapeptide [periplasm] + H+ [periplasm] -> N-Acetyl-D-glucosamine(anhydrous)N-Acetylmuramyl-tetrapeptide [cytosol] + H+ [cytosol]
   Genes: APECO1_RS02200

28. N-Acetyl-D-glucosamine(anhydrous)N-Acetylmuramyl-tetrapeptide L,D-carboxypeptidase
   N-Acetyl-D-glucosamine(anhydrous)N-Acetylmuramyl-tetrapeptide + H2O -> D-Alanine + N-Acetyl-D-glucosamine(anhydrous)N-Acetylmuramyl-tripeptide  (cytosol)
   Genes: APECO1_RS06295

29. N-Acetyl-D-glucosamine(anhydrous)N-Acetylmuramyl-tetrapeptide amidase
   N-Acetyl-D-glucosamine(anhydrous)N-Acetylmuramyl-tetrapeptide + H2O -> L-alanine-D-glutamate-meso-2,6-diaminoheptanedioate-D-alanine + N-Acetyl-D-glucosamine(anhydrous)N-Acetylmuramic acid  (cytosol)
   Genes: APECO1_RS00585

30. N-Acetyl-D-glucosamine(anhydrous)N-Acetylmuramyl-tetrapeptide beta -1,4-N-acetylglucosaminidase
   N-Acetyl-D-glucosamine(anhydrous)N-Acetylmuramyl-tetrapeptide + H2O -> N-Acetyl-D-glucosamine + 1,6-anhydrous-N-Acetylmuramyl-tetrapeptide  (cytosol)
   Genes: APECO1_RS05585

31. Anhydrous-N-Acetylmuramyl-tetrapeptide L,D-carboxypeptidase
   1,6-anhydrous-N-Acetylmuramyl-tetrapeptide + H2O -> D-Alanine + 1,6-anhydrous-N-Acetylmuramyl-tripeptide  (cytosol)
   Genes: APECO1_RS06295

32. Anhydrous-N-Acetylmuramyl-tetrapeptide amidase
   1,6-anhydrous-N-Acetylmuramyl-tetrapeptide + H2O -> L-alanine-D-glutamate-meso-2,6-diaminoheptanedioate-D-alanine + 1,6-anhydrous-N-Acetylmuramate  (cytosol)
   Genes: APECO1_RS00585

33. Murein D,D-endopeptidase (murein4px4p) (periplasm)
   H2O + Two disacharide linked murein units, tetrapeptide corsslinked tetrapeptide (A2pm->D-ala) (middle of chain) -> Two linked disacharide tetrapeptide murein units (uncrosslinked, middle of chain)  (periplasm)
   Genes: APECO1_RS18360 or APECO1_RS12925 or APECO1_RS11940

34. Murein lytic transglycosylase (murein4p4p) (periplasm)
   Two linked disacharide tetrapeptide murein units (uncrosslinked, middle of chain) -> 2 N-Acetyl-D-glucosamine(anhydrous)N-Acetylmuramyl-tetrapeptide  (periplasm)
   Genes: APECO1_RS14460 or APECO1_RS16785 or APECO1_RS25615 or APECO1_RS15945 or APECO1_RS15380 or emtA [APECO1_RS06300]

35. Murein D,D-endopeptidase (murein3px4p) (periplasm)
   H2O + Two disacharide linked murein units, tripeptide crosslinked tetrapeptide (A2pm->D-ala) (middle of chain) -> Two linked disacharide tetrapeptide and tripeptide murein units (uncrosslinked, middle of chain)  (periplasm)
   Genes: APECO1_RS18360 or APECO1_RS12925 or APECO1_RS11940

36. Murein lytic transglycosylase (murein4p3p) (periplasm)
   Two linked disacharide tetrapeptide and tripeptide murein units (uncrosslinked, middle of chain) -> N-Acetyl-D-glucosamine(anhydrous)N-Acetylmuramyl-tripeptide + N-Acetyl-D-glucosamine(anhydrous)N-Acetylmuramyl-tetrapeptide  (periplasm)
   Genes: emtA [APECO1_RS06300] or APECO1_RS14460 or APECO1_RS16785 or APECO1_RS25615 or APECO1_RS15945 or APECO1_RS15380

37. Murein D,D-endopeptidase (murein5px4p) (periplasm)
   H2O + Two disacharide linked murein units, pentapeptide crosslinked tetrapeptide (A2pm->D-ala) (middle of chain) -> Two linked disacharide pentapeptide and tetrapeptide murein units (uncrosslinked, middle of chain)  (periplasm)
   Genes: APECO1_RS18360 or APECO1_RS12925 or APECO1_RS11940

Genes: APECO1_RS06295, APECO1_RS06580, oppB, APECO1_RS06590, APECO1_RS06595, APECO1_RS06600, APECO1_RS07360, APECO1_RS05645, APECO1_RS00585, APECO1_RS13685, amiC, APECO1_RS24250, APECO1_RS05585, APECO1_RS02200, APECO1_RS07330, APECO1_RS08805, APECO1_RS01350, APECO1_RS07335, APECO1_RS18360, APECO1_RS12925, APECO1_RS11940, APECO1_RS14460, APECO1_RS16785, APECO1_RS25615, APECO1_RS15945, APECO1_RS15380, emtA, APECO1_RS24590